# Period circadian protein homolog 1 (PER1, UniProt O15534)

Organism: Homo sapiens

## Regulation
[Period circadian protein homolog 1:Cryptochrome-1] activates (+) [Period circadian protein homolog 1:Phosphate]
[Casein kinase I isoform epsilon:Phosphate] activates (+) [Period circadian protein homolog 1:Phosphate]
[Period circadian protein homolog 1:Cryptochrome-1] inhibits (-) BMAL1/CLOCK complex

## Function
Transcriptional repressor which forms a core component of the circadian clock. The circadian clock, an internal time-keeping system, regulates various physiological processes through the generation of approximately 24 hour circadian rhythms in gene expression, which are translated into rhythms in metabolism and behavior. It is derived from the Latin roots 'circa' (about) and 'diem' (day) and acts as an important regulator of a wide array of physiological functions including metabolism, sleep, body temperature, blood pressure, endocrine, immune, cardiovascular, and renal function. Consists of two major components: the central clock, residing in the suprachiasmatic nucleus (SCN) of the brain, and the peripheral clocks that are present in nearly every tissue and organ system. Both the central and peripheral clocks can be reset by environmental cues, also known as Zeitgebers (German for 'timegivers'). The predominant Zeitgeber for the central clock is light, which is sensed by retina and signals directly to the SCN. The central clock entrains the peripheral clocks through neuronal and hormonal signals, body temperature and feeding-related cues, aligning all clocks with the external light/dark cycle. Circadian rhythms allow an organism to achieve temporal homeostasis with its environment at the molecular level by regulating gene expression to create a peak of protein expression once every 24 hours to control when a particular physiological process is most active with respect to the solar day. Transcription and translation of core clock components (CLOCK, NPAS2, ARNTL/BMAL1, ARNTL2/BMAL2, PER1, PER2, PER3, CRY1 and CRY2) plays a critical role in rhythm generation, whereas delays imposed by post-translational modifications (PTMs) are important for determining the period (tau) of the rhythms (tau refers to the period of a rhythm and is the length, in time, of one complete cycle). A diurnal rhythm is synchronized with the day/night cycle, while the ultradian and infradian rhythms have a period shorter and longer than 24 hours, respectively. Disruptions in the circadian rhythms contribute to the pathology of cardiovascular diseases, cancer, metabolic syndromes and aging. A transcription/translation feedback loop (TTFL) forms the core of the molecular circadian clock mechanism. Transcription factors, CLOCK or NPAS2 and ARNTL/BMAL1 or ARNTL2/BMAL2, form the positive limb of the feedback loop, act in the form of a heterodimer and activate the transcription of core clock genes and clock-controlled genes (involved in key metabolic processes), harboring E-box elements (5'-CACGTG-3') within their promoters. The core clock genes: PER1/2/3 and CRY1/2 which are transcriptional repressors form the negative limb of the feedback loop and interact with the CLOCK|NPAS2-ARNTL/BMAL1|ARNTL2/BMAL2 heterodimer inhibiting its activity and thereby negatively regulating their own expression. This heterodimer also activates nuclear receptors NR1D1/2 and RORA/B/G, which form a second feedback loop and which activate and repress ARNTL/BMAL1 transcription, respectively. Regulates circadian target genes expression at post-transcriptional levels, but may not be required for the repression at transcriptional level. Controls PER2 protein decay. Represses CRY2 preventing its repression on CLOCK/ARNTL target genes such as FXYD5 and SCNN1A in kidney and PPARA in liver. Besides its involvement in the maintenance of the circadian clock, has an important function in the regulation of several processes. Participates in the repression of glucocorticoid receptor NR3C1/GR-induced transcriptional activity by reducing the association of NR3C1/GR to glucocorticoid response elements (GREs) by ARNTL:CLOCK. Plays a role in the modulation of the neuroinflammatory state via the regulation of inflammatory mediators release, such as CCL2 and IL6. In spinal astrocytes, negatively regulates the MAPK14/p38 and MAPK8/JNK MAPK cascades as well as the subsequent activation of NFkappaB. Coordinately regulates the expression of multiple genes that are involved in the regulation of renal sodium reabsorption. Can act as gene expression activator in a gene and tissue specific manner, in kidney enhances WNK1 and SLC12A3 expression in collaboration with CLOCK. Modulates hair follicle cycling. Represses the CLOCK-ARNTL/BMAL1 induced transcription of BHLHE40/DEC1.